# T-box(Asn) regulon

Organism: Clostridium phytofermentans ISDg
Source: RegPrecise 3
Regulator type: RNA regulatory element
Size: 3 genes in 1 operons
Method: comparative genomics reconstruction; positions are relative to the first gene's start codon

Regulated operons:
Operon aspS2-gatC-gatA
  Element: GAAAGGCAATGAAGG... at -442 (score 57.2)
  aspS2: Aspartyl-tRNA synthetase (EC 6.1.1.12)
  gatC: Aspartyl-tRNA(Asn) amidotransferase subunit C (EC 6.3.5.6) @ Glutamyl-tRNA(Gln) amidotransferase subunit C (EC 6.3.5.7)
  gatA: Aspartyl-tRNA(Asn) amidotransferase subunit A (EC 6.3.5.6) @ Glutamyl-tRNA(Gln) amidotransferase subunit A (EC 6.3.5.7)

Biological process: Amino acid metabolism
Effector: Asn-tRNA
Regulator family: RF00230
Regulog: T-box(Asn) - Clostridiaceae
